Organism: Homo sapiens
Source: DEPOD

Protein substrates and sites (9):
- TP53 (tumor protein p53): Ser-315 NNTSSsPQPKK (in vitro and in vivo); PMID 10644693
- FZR1 (fizzy and cell division cycle 20 related 1): (in vivo); PMID 18662541
- SKP2 (S-phase kinase associated protein 2): Ser-64 LGHPEsPPRKR (in vitro and in vivo); PMID 18239684
- MAPK6 (mitogen-activated protein kinase 6): Thr-698 IQATLtPSAMK (in vivo); PMID 20236090
- CDC25A (cell division cycle 25A): (in vitro and in vivo); PMID 21379580
- CDC25B (cell division cycle 25B): (in vitro and in vivo); PMID 21379580
- SIRT2 (sirtuin 2): Ser-368 PSTSAsPKKSP (in vivo); PMID 17488717, 12697818
- CDC25C (cell division cycle 25C): (in vitro and in vivo); PMID 21379580
- KMT5A (lysine methyltransferase 5A): Ser-100 IYSYMsPNKCS (in vitro and in vivo); PMID 20966048

Phosphatase: CDC14B (cell division cycle 14B)
